Lalba (MGI:MGI:96742)
GO-CAM causal activity model. Organism: Mus musculus.

Annotated activities:
- Lalba has protein binding; input Hsph1 [physical interaction: PMID 14644449]
- Lalba has protein binding; input Hspa8 [physical interaction: PMID 14644449]